Curated chemical-gene interactions, Comparative Toxicogenomics Database
Organism: Electrophorus electricus

The compound results in decreased activity of protein:
- ACHE (PMID 24345352)

Interactions in context:
- Oximes analog inhibits the reaction [the compound results in decreased activity of ACHE protein] (PMID 24345352)

Compound: Sarin (MeSH D012524)
